MNXR197239: TRANS-RXN0-444.cp

Reaction: (S)-allantoin [side 1] = (S)-allantoin [side 2]
Mass and charge balanced. Transport between compartments.
Compounds:
- (S)-allantoin (MNXM91795; chebi:15678), C4H6N4O3, charge 0, SMILES NC(=O)N[C@H]1NC(=O)NC1=O

The same reaction in each source database:
- ModelSEED rxn29179 (TRANS-RXN0-444.cp): (S)(+)-Allantoin [outside] = (S)(+)-Allantoin [inside]
